A KEGG ortholog group

## Functional classification
KEGG Orthology (KO) > Brite Hierarchies > Protein families: signaling and cellular processes > Prokaryotic defense system
Prokaryotic defense system > Toxin-antitoxin system (TA system) > Type II TA system > HigB-HigA

The ortholog described above: antitoxin HigA1
KEGG ortholog K28254
Symbol: higA1

## Genes in model organisms
Mycobacterium tuberculosis H37Rv: higA

## Cross-references
COG: COG3620
GO: 0097351

## References
Bordes P et al. SecB-like chaperone controls a toxin-antitoxin stress-responsive system in Mycobacterium tuberculosis. Proc Natl Acad Sci U S A 108:8438-43 (2011) doi:10.1073/pnas.1101189108
